histone-lysine N-methyltransferase (SET7/9 subfamily) (EC 2.1.1.43): catalytic mechanism

Human methyltransferase SET7/9 catalyses the transfer of a methyl group from the cosubstrate ADOmet to a Lysine residue in Histone H3. Such methylation is used in the regulation of transcription of DNA: it inactivates the DNA towards transcription by creating a silenced chromatin domain. The enzyme displays homology to other SET containing proteins both in humans and in other eukaryotes such as fission yeast (S. cereviseae), with high levels of sequence and structural similarity between the proteins. As a result the SET catalytic domain conserved between the proteins is considered to have the same mechanism in all the methyltransferases. Several studies have been done on this enzyme, however the method of deprotonation of the histone-lysine is still unclear [PMID:21266482]. Although the mechanism seems to be the same among different proteins, there is a variability in the active site and in presence of zinc finger containing domains. The latter seems to be involved in substrate recognition and binding [PMID:12372304]. Tyr335, Tyr245, and His297 residues are highly conserved [PMID:12372305]. The histidine residues are believed to assist the tyrosine residues with their catalytic function [PMID:12514135]. Tyr305, present only in SET7/9 proteins, appears to assume the role of Tyr335 when this residue is mutated [PMID:20675860]. SET7/9 proteins only perform monomethylation of histone-lysine, whereas other proteins can perform further di- and trimethylations [PMID:12887903]. The rearrangement of water molecules in the active site is proposed to promote this further methylation [8]. The geometry optimisation of SET7/9 complex with SAM substrate showed the formation of CH...O hydrogen bonds AdoMet methyl and His293 main chain carbonyl and Tyr335 hydroxyl [PMID:21454678]. The unusually high pH optimum [PMID:12887903, PMID:12372305] suggests partial deprotonation of the target lysine and hydroxyl group of the tyrosine. Nonetheless, pKa calculations [PMID:18391193] contradict the presence of tyrosine hydroxyl anion.
Reference protein: Histone-lysine N-methyltransferase SETD7, SETD7 (Q8WTS6) of Homo sapiens (Human)
Reaction: S-adenosyl-L-methionine zwitterion (CHEBI:59789) + L-lysinium residue (CHEBI:29969) => S-adenosyl-L-homocysteine zwitterion (CHEBI:57856) + N(6)-methyl-L-lysinium residue (CHEBI:61929) + hydron (CHEBI:15378)

Mechanism proposal 1 (rating 3 of 3): Proceeds via in-line nucleophilic attack from the target lysine residue in the substrate on the methyl group of the ADOmet molecule, with the lysine activated to act as a nucleophile by deprotonation from a Tyr 335-His 297 diad. This transfers the methyl group to the lysine.
Step 1. A water molecule deprotonates the histone-lysine substrate.
Step 2. The histone-lysine attacks the SAM substrate in a nucleophilic substitution reaction, resulting in the transfer of the methyl group from SAM to the histone.
Chemical components: intermediate terminated, overall product formed, bimolecular nucleophilic substitution, native state of enzyme regenerated, cofactor used, overall reactant used, intermediate formation, proton transfer
References: Mechanism of histone lysine methyl transfer revealed by the structure of SET7/9-AdoMet (PMID:12514135); Structure and catalytic mechanism of a SET domain protein methyltransferase. (PMID:12372303); Enzymatic mechanism and product specificity of SET-domain protein lysine methyltransferases (PMID:18391193); Direct Evidence for Methyl Group Coordination by Carbon-Oxygen Hydrogen Bonds in the Lysine Methyltransferase SET7/9 (PMID:21454678); Structural and biochemical studies of human lysine methyltransferase Smyd3 reveal the important functional roles of its post-SET and TPR domains and the regulation of its activity by DNA binding (PMID:21266482); Structural basis for the product specificity of histone lysine methyltransferases. (PMID:12887903); Structure of the Neurospora SET domain protein DIM-5, a histone H3 lysine methyltransferase. (PMID:12372305); Crystal Structure and Functional Analysis of the Histone Methyltransferase SET7/9 (PMID:12372304); SET7/9 Catalytic Mutants Reveal the Role of Active Site Water Molecules in Lysine Multiple Methylation (PMID:20675860); Catalytic mechanism and product specificity of the histone lysine methyltransferase SET7/9: an ab initio QM/MM-FE study with multiple initial structures. (PMID:16433545); Mechanisms of histone lysine-modifying enzymes: A computational perspective on the role of the protein environment. (PMID:27258188); Chemical and Biochemical Perspectives of Protein Lysine Methylation. (PMID:29927582)

Catalytic residues:
- His297 (His297 in PDB 1h3i chain A, CATH 2.170.270.10): electrostatic stabiliser, hydrogen bond acceptor
- Tyr305 (Tyr305 in PDB 1h3i chain A, CATH 2.170.270.10): activator, electrostatic stabiliser, hydrogen bond acceptor
- Tyr335 (Tyr335 in PDB 1h3i chain A, CATH 2.170.270.10): activator, electrostatic stabiliser, hydrogen bond acceptor, hydrogen bond donor, proton acceptor, proton donor
- His293 (His293 in PDB 1h3i chain A, CATH 2.170.270.10): electrostatic stabiliser, hydrogen bond acceptor
- Tyr245 (Tyr245 in PDB 1h3i chain A, CATH 2.170.270.10): activator, electrostatic stabiliser, hydrogen bond acceptor, hydrogen bond donor
